Reaction: [Protein]-N6-[(2S,3R)-2-amino-8-carboxyoctan-3-yl]-L-lysine + CO2 + H2O + NADP+ <=> (7R,8S)-8-Amino-7-(carboxyamino)nonanoate + [Protein]-(S)-2-amino-6-oxohexanoate + NADPH + H+
KEGG reaction R12950

[Equation]
[Protein]-N6-[(2S,3R)-2-amino-8-carboxyoctan-3-yl]-L-lysine + CO2 + H2O + NADP+ <=> (7R,8S)-8-Amino-7-(carboxyamino)nonanoate + [Protein]-(S)-2-amino-6-oxohexanoate + NADPH + H+

[Compounds]
H2O (C00001, H2O)
NADPH (C00005, C21H30N7O17P3)
NADP+ (C00006, C21H29N7O17P3)
CO2 (C00011, CO2)
H+ (C00080, H)
[Protein]-(S)-2-amino-6-oxohexanoate (C03531, C7H10N2O3R2)
(7R,8S)-8-Amino-7-(carboxyamino)nonanoate (C22464, C10H20N2O4)
[Protein]-N6-[(2S,3R)-2-amino-8-carboxyoctan-3-yl]-L-lysine (C22465, C16H30N4O4R2)

[Enzymes]
8-amino-7-oxononanoate carboxylating dehydrogenase (EC 2.6.1.121)

[Comment]
the second step of two-step reaction (see R12948, R12949+R12950)
NADH (see R12953)
